Type: protein
Organism: Homo sapiens

Targets:
[this protein] up-regulates the activity of GNA15 by binding. PMID 33886554
[this protein] up-regulates the activity of GNAI1 by binding. PMID 33886554
[this protein] up-regulates the activity of GNAQ by binding. PMID 33886554
[this protein] up-regulates the activity of GNAS by binding. PMID 33886554

Regulator: GPR26
Identifier: Q8NDV2
Protein name: G protein-coupled receptor 26